OptFlux repository model AraGEM: Gluconeogenesis
Organism: Arabidopsis thaliana
2 reactions.

1. alpha-D-Glucose 6-phosphate phosphohydrolase (R01788_c), EC 3.1.3.9
   alpha-D-Glucose 6-phosphate_c + H2O_c → alpha-D-Glucose_c + Orthophosphate_c  (cytosol)

2. alpha-D-Glucose 6-phosphate phosphohydrolase (R01788_p), EC 3.1.3.9
   alpha-D-Glucose 6-phosphate_p + H2O_p → alpha-D-Glucose_p + Orthophosphate_p  (plastid)